C1a-C1y:C8y+*+*+*-*+C1y+C1y+O1a:*-*; C8x-C8x:C8y+*-*+C8y:N5x-N5x; C8y-C1y:C8x+C8y+*+*-*+*+C1y+O2x:C1b-C1b; C8y-C8x:C1a-*:N5x+N5x-N4y+N5x; C8y-C8y:C8y+*-*+C8x:N1a+N5x-N1a+N4y; N5x-N4y:*-C1y:C8y+C8y-C8x+C8y
KEGG reaction class RC03251 (atom-type changes at the reaction centre, the different atoms and the matched atoms)

Substrate-product pairs:
* Aminoimidazole ribotide / 4-Amino-2-methyl-5-(phosphooxymethyl)pyrimidine

Reactions:
* Aminoimidazole ribotide + S-Adenosyl-L-methionine <=> 4-Amino-2-methyl-5-(phosphooxymethyl)pyrimidine + 5'-Deoxyadenosine + L-Methionine + Formate + CO (R03472)

Pathways:
* Thiamine metabolism (rn00730)
* Metabolic pathways (rn01100)
* Biosynthesis of cofactors (rn01240)

Orthologs:
* phosphomethylpyrimidine synthase [EC:4.1.99.17] (K03147)
